MNXR205033: reaction in the MetaNetX namespace

Reaction: Monoacylglycerol-Chylomicron-Pool [side 1] = Monoacylglycerol-Chylomicron-Pool [side 2]
Mass and charge balanced. Transport between compartments.
Compounds:
- Monoacylglycerol-Chylomicron-Pool (MNXM1563735; vmhM:M00503), C4H7O4*, charge 0, SMILES [*]C(=O)OCC(O)CO

The same reaction in each source database:
- VMH HMR_0004: Monoacylglycerol-Chylomicron-Pool [extracellular] => Monoacylglycerol-Chylomicron-Pool [cytosol]
